C1c-C1y:C6a+*-*+C1y:C1a+C5a-C1a+C2x; C5a-C2x:O5a+S2a+*-*+*+C2y:C1c-C1y
KEGG reaction class RC02917 (atom-type changes at the reaction centre, the different atoms and the matched atoms)

[Substrate-product pairs]
  Methylmalonyl-CoA / Tylactone

[Reactions]
  5 Methylmalonyl-CoA + 2 Malonyl-CoA + (2S)-Ethylmalonyl-CoA + 7 NADPH + 7 H+ <=> 8 CoA + Tylactone + 8 CO2 + 3 H2O + 7 NADP+ (R06448)
